# SPR
Organism: Drosophila melanogaster
Protein name: Sex peptide receptor

Ligands in cell-cell communication lists:
Dup99B (Ductus ejaculatorius peptide 99B): listed by FlyPhoneDB, FlyPhoneDB2; other; high rank; annotation
Mip (Allatostatins MIP): listed by FlyPhoneDB, FlyPhoneDB2; other; high rank; annotation
SP (Sex peptide): listed by FlyPhoneDB, FlyPhoneDB2; other; high rank; annotation